UMP biosynthesis via salvage pathway in Staphylococcus saprophyticus subsp. saprophyticus (strain ATCC 15305 / DSM 20229 / NCIMB 8711 / NCTC 7292 / S-41)

Class: Pyrimidine metabolism

Sub-pathway: UMP from uracil
Step 1 of 1: Uracil phosphoribosyltransferase, gene upp (SSP0772), UniProt Q49Z59, EC 2.4.2.9
  UMP + diphosphate = 5-phospho-alpha-D-ribose 1-diphosphate + uracil [RHEA:13017]
  Cofactors: Mg(2+)
  Regulation: Allosterically activated by GTP.
  Evidence for the pathway: by sequence model

Sub-pathway: UMP from uridine
Step 1 of 1: Uridine kinase, gene udk (SSP1150), UniProt Q49Y49, EC 2.7.1.48
  uridine + ATP = UMP + ADP + H(+) [RHEA:16825]
  cytidine + ATP = CMP + ADP + H(+) [RHEA:24674]
  Location: Cytoplasm
  Evidence for the pathway: by sequence model
